Xpo4: innate immunity interactions
Curated in InnateDB. Organism: Mus musculus.

- Eed physically associates with Xpo4 (physical association). coimmunoprecipitation, stem cell, embryo, PMID 24457600